Tyrosine, Tryptophan, and Phenylalanine Metabolism in Streptomyces albus J1074
Subsystem of Salb-GEM, a genome-scale metabolic model of Streptomyces albus J1074. It holds 20 reactions and 28 genes.
The model file names no subsystems; reactions are grouped by the subsystem or pathway that their identifiers have in BiGG, VMH, KEGG or MetaCyc, so a group may be only a fragment of its pathway.

- H2O + indole-3-acetamide => indole-3-acetate + Ammonium in the cytoplasm. indole-3-acetamide amidohydrolase;indole-3-acetamide amidase;indoleacetamide hydrolase (EC 3.5.1.4), encoded by XNR_0864 or XNR_5487. Included by getModelFromHomology
- D-Erythrose 4-phosphate + H2O + Phosphoenolpyruvate => 2-Dehydro-3-deoxy-D-arabino-heptonate 7-phosphate + Phosphate in the cytoplasm. 3-deoxy-D-arabino-heptulosonate 7-phosphate synthetase (EC 2.5.1.54), encoded by XNR_0595 or XNR_4763. Included by getModelFromHomology
- 2-Dehydro-3-deoxy-D-arabino-heptonate 7-phosphate => 3-Dehydroquinate + Phosphate in the cytoplasm. 3-dehydroquinate synthase (EC 4.2.3.4), encoded by XNR_5357. Included by getModelFromHomology
- 3-Dehydroquinate <=> 3-Dehydroshikimate + H2O in the cytoplasm. 3-dehydroquinate dehydratase, irreversible (EC 4.2.1.10), encoded by XNR_4909. Included by getModelFromHomology
- 3-Dehydroshikimate + H+ + NADPH => NADP+ + Shikimate in the cytoplasm. shikimate dehydrogenase (EC 1.1.1.25), encoded by XNR_5354. Included by getModelFromHomology
- ATP + Shikimate => ADP + H+ + Shikimate 5-phosphate in the cytoplasm. shikimate kinase (EC 2.7.1.71), encoded by XNR_5356. Included by getModelFromHomology
- Phosphoenolpyruvate + Shikimate 5-phosphate <=> 5-O-(1-Carboxyvinyl)-3-phosphoshikimate + Phosphate in the cytoplasm. 3-phosphoshikimate 1-carboxyvinyltransferase (EC 2.5.1.19), encoded by XNR_1588. Included by getModelFromHomology
- 5-O-(1-Carboxyvinyl)-3-phosphoshikimate => chorismate + Phosphate in the cytoplasm. chorismate synthase (EC 4.2.3.5), encoded by XNR_5355. Included by getModelFromHomology
- chorismate + L-Glutamine => Anthranilate + L-Glutamate + H+ + Pyruvate in the cytoplasm. anthranilate synthase (EC 4.1.3.27), encoded by XNR_3034 or (XNR_5862 and XNR_4836) or XNR_4836 or XNR_0598 or XNR_4762. Included by getModelFromHomology
- Anthranilate + 5-Phospho-alpha-D-ribose 1-diphosphate => Diphosphate + N-(5-Phospho-D-ribosyl)anthranilate in the cytoplasm. anthranilate phosphoribosyltransferase (EC 2.4.2.18), encoded by XNR_4733. Included by getModelFromHomology
- N-(5-Phospho-D-ribosyl)anthranilate <=> 1-(2-Carboxyphenylamino)-1-deoxy-D-ribulose 5-phosphate in the cytoplasm. phosphoribosylanthranilate isomerase (irreversible) (EC 5.3.1.24), encoded by XNR_4829. Included by getModelFromHomology
- 1-(2-Carboxyphenylamino)-1-deoxy-D-ribulose 5-phosphate + H+ => C'-(3-Indolyl)-glycerol 3-phosphate + CO2 + H2O in the cytoplasm. indole-3-glycerol-phosphate synthase (EC 4.1.1.48), encoded by XNR_4840. Included by getModelFromHomology
- C'-(3-Indolyl)-glycerol 3-phosphate + L-Serine => Glyceraldehyde 3-phosphate + H2O + L-Tryptophan in the cytoplasm. tryptophan synthase (indoleglycerol phosphate) (EC 4.2.1.20), encoded by XNR_4842 and XNR_4841. Included by getModelFromHomology
- C'-(3-Indolyl)-glycerol 3-phosphate <=> Glyceraldehyde 3-phosphate + Indole in the cytoplasm. tryptophan synthase (indoleglycerol phosphate) (EC 4.2.1.20), encoded by XNR_4842 and XNR_4841. Included by getModelFromHomology
- Indole + L-Serine => H2O + L-Tryptophan in the cytoplasm. tryptophan synthase (indole) (EC 4.2.1.20), encoded by XNR_4842 and XNR_4841. Included by getModelFromHomology
- 2-Oxoglutarate + L-Phenylalanine <=> L-Glutamate + Phenylpyruvate in the cytoplasm. phenylalanine transaminase (EC 2.6.1.9), encoded by XNR_2937 or XNR_3189 or XNR_3703 or XNR_4825 or XNR_4967. Included by getModelFromHomology
- 2-Oxoglutarate + L-Tyrosine <=> 3-(4-Hydroxyphenyl)pyruvate + L-Glutamate in the cytoplasm. tyrosine transaminase (EC 2.6.1.9), encoded by XNR_2937 or XNR_3189 or XNR_3703 or XNR_4825 or XNR_4967. Included by getModelFromHomology
- chorismate <=> Prephenate in the cytoplasm. chorismate mutase (EC 5.4.99.5), encoded by XNR_4859. Included by getModelFromHomology
- NAD+ + Prephenate => 3-(4-Hydroxyphenyl)pyruvate + CO2 + NADH in the cytoplasm. prephenate dehydrogenase (EC 1.3.1.12), encoded by XNR_5061. Included by getModelFromHomology
- H+ + Prephenate => CO2 + H2O + Phenylpyruvate in the cytoplasm. prephenate dehydratase (EC 4.2.1.51), encoded by XNR_2921. Included by getModelFromHomology

Genes: XNR_0864, XNR_5487, XNR_4733, XNR_3034, XNR_5862, XNR_4836, XNR_0598, XNR_4762, XNR_4859, XNR_5355, XNR_0595, XNR_4763, XNR_5357, XNR_4909, XNR_4840, XNR_2937, XNR_3189, XNR_3703, XNR_4825, XNR_4967, XNR_5061, XNR_2921, XNR_4829, XNR_1588, XNR_5354, XNR_5356, XNR_4842, XNR_4841